# bioBFCD

Organism: Escherichia coli K-12 MG1655
Source: RegulonDB 14.5
Location: 809344-812947, forward strand
Promoter sequences: the transcription start is the capital letter

Genes in order:
1. bioB (b0775): biotin synthase
2. bioF (b0776): 8-amino-7-oxononanoate synthase
3. bioC (b0777): malonyl-acyl carrier protein methyltransferase
4. bioD (b0778): dethiobiotin synthetase

Transcription units:
- bioB, bioF, bioC, bioD, from promoter bioBp (sigma70), start -42 from bioB, sequence gatcgtccgttgtcataatcgacttgtaaaccaaattgaaaagatttaggtttacaagtcTacaccgaattaacaacaaaa; repressed by BirA-biotinyl-5'-adenylate. Unrated evidence, PMID 6177001, 31540875, 17056747.
